Families of one transporter superfamily:

1.A.105 - The Mixed Lineage Kinase Domain-like (MLKL) Family1.C.63 - The α-Latrotoxin (Latrotoxin) Family
1.C.104 - The Heterokaryon Incompatibility Prion/Amyloid Protein (HET-s) Family
1.I.1 - The Nuclear Pore Complex (NPC) Family
3.A.5 - The General Secretory Pathway (Sec) Family
8.A.28 - The Ankyrin (Ankyrin) Family
8.A.35 - The Mycobacterial Membrane Protein Small (MmpS) Family
9.A.43 - The Cadmium Tolerance Efflux Pump (CTEP) Family
9.B.87 - The Selenoprotein P Receptor (SelP-Receptor) Family

This is Ankyrin Repeat Domain-containing (Ank) Superfamily (Transporter Classification Database).